Automatic matches of the figure's words to Homo sapiens gene names (unchecked): SCPEP1, DICER1, DROSHA, DGCR8

Caption: miRNA biogenesis pathway and strategies to inhibit oncomiRs in cancer. The red T bar indicates steps of developing inhibitors for oncogenic micromiRs.
Paper: Development of Novel Therapeutic Agents by Inhibition of Oncogenic MicroRNAs. Dinh-Duc Nguyen, et al. Int J Mol Sci. 2018 Jan;19(1):65. PMC5796015, F1
Pathway figure: miRNA biogenesis pathway and strategies to inhibit oncomiRs in cancer
